# small nucleolar RNA SNORD108
KEGG ortholog K27127
Symbol: SNORD108

[Genes in model organisms]
* Homo sapiens (human): SNORD108
